Organism: Homo sapiens
Source: UniProt keyword, keyword

Members (4):
1. AFMID, IDO1, IDO2, TDO2

Category: Tryptophan catabolism